NAD(+) biosynthesis in Opitutus terrae (strain DSM 11246 / JCM 15787 / PB90-1)

Class: Cofactor biosynthesis

Sub-pathway: deamido-NAD(+) from nicotinate D-ribonucleotide
Step 1 of 1: Probable nicotinate-nucleotide adenylyltransferase, gene nadD (Oter_1760), UniProt B1ZVV8, EC 2.7.7.18
  nicotinate beta-D-ribonucleotide + ATP + H(+) = deamido-NAD(+) + diphosphate [RHEA:22860]
  Evidence for the pathway: by sequence model
